Data on one enzyme class from the literature (BRENDA) (part 1 of 7)

Enzyme: EC 1.12.99.6: hydrogenase (acceptor).
Synonyms: ECH, Ech hydrogenase, EchA, EchB, EchD, EchE, EchF, endo-hydrogenase, exo-hydrogenase, F420-reducing [NiFe] hydrogenase, factor420 hydrogenase, Fe-hydrogenase, Fe-only hydrogenase, ferredoxin hydrogenase, H2 producing hydrogenase [ambiguous], H2-sensing [NiFe] hydrogenase, Hfs, Hmd, HoxEFUYH type [NiFe] hydrogenase, HoxG, HupL, HupS, hupSLW, Hya, HyaA, HyaB, Hyb, HycE, Hyd-2, HYD1, hydA, HydA1, HydA2, HydB, hydrogen dehydrogenase, hydrogen uptake hydrogenase, hydrogen-forming methylenetetrahydromethanopterin dehydrogenase, hydrogen-lyase, hydrogen-lyase [ambiguous], hydrogen:ferredoxin oxidoreductase, hydrogen:methylviologen oxidoreductase, hydrogenase (ferredoxin), hydrogenase 1, hydrogenase 2, hydrogenase 3, hydrogenase I (bidirectional), hydrogenase II, hydrogenase II (uptake), hydrogenase-Fe-S, hydrogenlyase [ambiguous], HyhL, HynSL, HynSL hydrogenase, Hyq, iron-sulfur-cluster-free hydrogenase, Mbh, membrane-bound [NiFe]-hydrogenase, methyl viologen-reducing hydrogenase, methylviologen hydrogenase, Ni-Fe hydrogenase, nickel-iron hydrogenase, NiFe hydrogenase, NiFe-hydrogenase, NIFeSe-hydrogenase, regulatory hydrogenase, respiratory hydrogenase, uptake hydrogenase, uptake hydrogenase [ambiguous], uptake [NiFe] hydrogenase:, uptake [NiFe]-hydrogenase, [FeFe] hydrogenase, [FeFe]-H2ase, [FeFe]-hydrogenase, [FeFe]H2ase, [Fe] hydrogenase, [Fe]-hydA, [Fe]-hydrogenase, [Ni-Fe] hydrogenase, [NiFeSe]-hydrogenase, [NiFe] hydrogenase, [NiFe]-hydrogenase, [NiFe]-hydrogenase-2, [NiFe]H2ase, [NiFe]hydrogenase
BRENDA pathways: hydrogen production; methanogenesis from CO2; sulfate reduction
KEGG pathways: Methane metabolism; Microbial metabolism in diverse environments; Nitrotoluene degradation
MetaCyc pathways: (S)-lactate fermentation to propanoate, acetate and hydrogen; L-glutamate degradation VII (to butanoate); hydrogen oxidation I (aerobic); hydrogen oxidation II (aerobic, NAD); hydrogen production II; hydrogen production III; hydrogen production V; hydrogen production VI; hydrogen production VIII; methanogenesis from H2 and CO2; mixed acid fermentation; reductive acetyl coenzyme A pathway II (autotrophic methanogens); sulfur reduction I; superpathway of fermentation (Chlamydomonas reinhardtii)
Protein:
- Clostridium pasteurianum, Desulfovibrio vulgaris, Desulfovibrio vulgaris Hildenborough, Megasphaera elsdenii, Hydrogenibacillus schlegelii, Escherichia coli, Cupriavidus necator, Desulfovibrio multispirans, Desulfovibrio vulgaris Miyazaki F, Megalodesulfovibrio gigas, Desulfovibrio vulgaris Groningen, Hydrogenobacter thermophilus, Hydrogenobacter thermophilus TK-6 / IAM 12695, Desulfovibrio desulfuricans, Methanosarcina barkeri, Azotobacter vinelandii, Trichormus variabilis, Afipia carboxidovorans, Dehalococcoides mccartyi, Desulfomicrobium norvegicum, Solidesulfovibrio fructosivorans, Allochromatium vinosum, Lamprobacter modestohalophilus, Geobacter sulfurreducens, Wolinella succinogenes, Thermotoga maritima, Acidianus ambivalens, Bradyrhizobium sp., Chlamydomonas reinhardtii, Thiocapsa roseopersicina, Klebsiella aerogenes, Cupriavidus necator H16 / ATCC 23440 / NCIB 10442 / S-10-1, Acidithiobacillus ferrooxidans, Crocosphaera watsonii, Crocosphaera watsonii WH8501, Trichodesmium erythraeum, Shewanella decolorationis, Shewanella decolorationis S12, Desulfomicrobium baculatum, Desulfomicrobium baculatum 9974, Thiocapsa roseopersicina Bbs, Clostridium acetobutylicum, Methanocaldococcus jannaschii, synthetic construct, Desulfovibrio vulgaris str. Hildenborough, Thermoanaerobacterium saccharolyticum, Cupriavidus necator H16, Aeropyrum camini, Aeropyrum camini SY1 / ATCC BAA-758 / DSM 16960 / JCM 2091, Persephonella hydrogeniphila, Persephonella hydrogeniphila 29W / DSM 15103 / JCM11663, Salmonella enterica, Salmonella enterica JSG210, serovar Typhimurium, Alteromonas macleodii, Hydrogenimonas thermophila, Hydrogenimonas thermophila EPI-55-1%T, Streptomyces sp., Streptomyces sp. PCB7, Lyngbya majuscula, Lyngbya majuscula CCAP 1446/4, Nostoc punctiforme, Nostoc sp., Nostoc sp. PCC 7120, Azorhizobium caulinodans, Azorhizobium caulinodans ORS571, 57100, 'Nostoc azollae' 0708, Acaryochloris marina, Arthrospira platensis, Arthrospira platensis FACHB341, Arthrospira platensis FACHB439, Arthrospira platensis FACHB440, Arthrospira platensis FACHB791, Arthrospira platensis FACHBOUQDS6, Arthrospira platensis Paraca, Coleofasciculus chthonoplastes, Coleofasciculus chthonoplastes PCC 7420, Crocosphaera subtropica ATCC 51142 CCY 0110, Crocosphaera subtropica ATCC 51142 PCC 7424, Crocosphaera subtropica ATCC 51142 PCC 7425b, Crocosphaera subtropica ATCC 51142 PCC 7822, Crocosphaera subtropica ATCC 51142 PCC 8801, Crocosphaera subtropica ATCC 51142 PCC 8802, Crocosphaera watsonii WH 8501, Cronbergia siamensis SAG 11.82, Cronbergia siamensis SAG 11.82 TISTR 8012, Cyanobium sp., Cyanobium sp. PCC 7001, Cylindrospermopsis raciborskii, Cylindrospermopsis raciborskii CS-505, Gloeobacter violaceus, Gloeocapsa alpicola, Gloeocapsa alpicola CALU 743, Limnospira maxima, Limnospira maxima CS-328, Limnospira maxima FACHBSM, Lyngbya sp., Microcystis aeruginosa, Microcystis aeruginosa NIES-843, Nodularia spumigena, Nodularia spumigena CCY 9414, Prochlorococcus marinus, Prochlorococcus marinus AS9601, Prochlorococcus marinus MIT 9211, Prochlorococcus marinus MIT 9215, Prochlorococcus marinus MIT 9301, Prochlorococcus marinus MIT 9303, Prochlorococcus marinus MIT 9312, Prochlorococcus marinus MIT 9313, Prochlorococcus marinus MIT 9515, Prochlorococcus marinus NATL1A, Prochlorococcus marinus NATL2A, Prochlorococcus marinus subsp. marinus, Prochlorococcus marinus subsp. marinus CCMP1375, Prochlorococcus marinus subsp. pastoris, Prochlorococcus marinus subsp. pastoris CCMP1986, Prochlorothrix hollandica, Raphidiopsis brookii, Raphidiopsis brookii D9, Spirulina subsalsa, Spirulina subsalsa FACHB351, Synechococcus elongatus, Synechococcus elongatus PCC 7942, Synechococcus sp., Synechococcus sp. BL107, Synechococcus sp. CC9311, Synechococcus sp. CC9902, Synechococcus sp. JA-3-3Ab, Synechococcus sp. PCC 7335, Synechococcus sp. RCC307, Synechococcus sp. WH 7803, Synechococcus sp. WH 8102, Synechocystis sp., Thermosynechococcus vestitus, Nostoc punctiforme ATCC 29133, Methanococcus maripaludis, Methanothermococcus thermolithotrophicus, Methanotorris igneus, Pyrococcus furiosus, Pyrococcus furiosus MW0430, Escherichia coli ATCC 8739, Desulfovibrio vulgaris DSM 19637, Escherichia coli BW25113, Escherichia coli MC 4100, Rubrivivax gelatinosus, Rubrivivax gelatinosus CBS [Adams 1987, Adams 1986, Aono 1993, Ballantine 1985, Bernhard 2001, Czechowski 1984, Foerster 2003, Fontecilla-Camps 1997, Hatchikian 1995, Ishii 2000, Hatchikian 1992, Meuer 1999, Nicolet 2000, Ogata 2002, Seefeldt 1989, Serebryakova 1996, Sawers 1986, Santiago 1997, Nijenhuis 2005, Chardin 2003, George 2004, Zadvorny 2004, Jones 2003, Lamle 2005, Coppi 2004]
- further papers [Dementin 2004, Gross 2004, DeLacey 2003, Pan 2003, Laska 2003, Baginsky 2005, Posewitz 2005, Osz 2005, Ren 2005, Winter 2005, Parkin 2006, Buhrke 2005, Roseboom 2006, Schroeder 2007, Long 2007, Ghirardi 2007, Hong 2008, Tsygankov 2007, Forzi 2007, Lenz 2007, Hambourger 2008, Vogt 2008, Shima 2008, Dias 2008, Lill 2009]
- further papers [Stripp 2009, Mulder 2009, Bodo 2009, Mansure 2008, Windhager 2008, Wright 2009, Wang 2008, Ichikawa 2009, Green 2009, Pilet 2009, Hiromoto 2009, Barton 2008, Tye 2008, Justice 2008, Stiebritz 2009, Chiang 2009, Olsen 2008, Parkin 2008, Shaw 2009, Saggu 2009, Ludwig 2009, Nishimura 2009, Kuchenreuther 2009, Zbell 2009, Vargas 2011]
- further papers [Nishimura 2010, Constant 2010, Seabra 2009, Ciccolella 2010, Barz 2010, Cracknell 2009, Camsund 2011, Abou Hamdan 2012, Tremblay 2012, Finkelmann 2013, Hei 1994, Flanagan 2016, Filippi 2015, Pinske 2015, Chandrayan 2015, Yang 2021, Loeffler 2019, Mirzoyan 2018, Eckert 2019]
- AH-24; Hydrogenophaga sp., Hydrogenophaga sp. AH-24 [Yoon 2009]
- ATCC 824; Clostridium acetobutylicum [Kutty 2006]
- IIT-BT 08; Enterobacter cloacae, Enterobacter cloacae IIT-BT 08 [Mishra 2004]
- K-12 BW25113; Escherichia coli, Escherichia coli K-12 BW25113 [Maeda 2008]
- Miyazaki F; Desulfovibrio vulgaris, Desulfovibrio vulgaris Miyazaki F [Agrawal 2006, Ogata 2005]
- NCIM 1605; Tetraselmis sp. KSN-2002, Tetraselmis sp. KSN-2002 NCIM 1605 [Bhosale 2007]
- Norway strain; Desulfovibrio desulfuricans, Desulfovibrio desulfuricans Norway [Fernandez 1986]
- biovar viciae; Rhizobium leguminosarum [Ureta 2005]
- strain DSM 1276 formerly Desulfovibrio thermophilus; Thermodesulfobacterium thermophilum [Fauque 1992]
- strain DSM 3638; Pyrococcus furiosus [Bryant 1989, Ma 2000]
- strain PCC 7120, also named Nostoc sp. strain PCC 7120; Anabaena sp. [Ghirardi 2007]
- strains BW25113 and MC4100; Escherichia coli [Maeda 2007]
- strains UGL011102, AVCI1 and KB5; Frankia sp. [Leul 2005]
- wild type and mutants; Cupriavidus necator [Burgdorf 2002]
- echF (Q7WT77), echE (Q7WT78), echD (Q7WT79), echC (Q7WT80), echB (Q7WT81), echA (Q7WT82) (echF (Q7WT77): EchF; echE (Q7WT78): EchE; echD (Q7WT79): EchD; echC (Q7WT80): EchC; echB (Q7WT81): EchB; echA (Q7WT82): Echa); Megalodesulfovibrio gigas [Rodrigues 2003]
- hoxG (P31891); Cupriavidus necator, Cupriavidus necator DSM 428 [Fritsch 2011, Rippers 2011]
- hupL (B1WTU9) (hupL (B1WTU9): large subunit); Crocosphaera subtropica ATCC 51142 [Barz 2010]
- hupL (Q3C1T8) (large subunit); Nostoc sp. PCC 7422 [Barz 2010]
- hupL (Q3C1T8), hupS (Q3C1T9) (large subunit of HupL and small subunit of HupL; strain PCC 7422); Nostoc sp. [Ghirardi 2007]
- hupL (Q3C1T8), Q8YZ11 (hupL (Q3C1T8): large subunit; Q8YZ11: large subunit); Nostoc sp. [Barz 2010]
- hupL (Q841J7), hupS (Q841J8) (hupL (Q841J7): large subunit; ATCC 27152; hupS (Q841J8): small subunit; ATCC 27152); Gloeothece sp. [Oliveira 2004]
- hupL (Q841J7), ORFU2 (Q84IJ8) (large subunit of HupL and small subunit of HupL; strain PCC 6909); Gloeothece sp. [Ghirardi 2007]
- hupL (Q846P6); Lyngbya majuscula, Lyngbya majuscula CCAP 1446/4 [Barz 2010]
- hupL (Q9ZAK2); Trichormus variabilis [Barz 2010]

References:
[Adams 1987] Adams, M.W.W. The mechanisms of hydrogen activation and carbon monoxide binding by hydrogenase I and hydrogenase II of Clostridium pasteurianum (1987), J. Biol. Chem., 262, 15054-15061.
[Adams 1986] Adams, M.W.W.; Johnson, M.K.; Zambrano, I.C.; Mortenson, L.E. On the novel hydrogen-activating iron-sulfur center of the "iron-only" hydrogenases (1986), Biochimie, 68, 35-41.
[Aono 1993] Aono, S.; Kamachi, T.; Okura, I. Characterization and thermostability of a membrane-bound hydrogenase from a thermophilic hydrogen oxidizing bacterium, Bacillus schlegelii (1993), Biosci. Biotechnol. Biochem., 57, 1177-1179.
[Ballantine 1985] Ballantine, S.P.; Boxer, D.H. Nickel-containing hydrogenase isoenzymes from anaerobically grown Escherichia coli K-12 (1985), J. Bacteriol., 163, 454-459.
[Bernhard 2001] Bernhard, M.; Buhrke, T.; Bleijlevens, B.; De Lacey, A.L.; Fernandez, V.M.; Albracht, S.P.J.; Friedrich, B. The H2 sensor of Ralstonia eutropha. Biochemical characteristics, spectroscopic properties, and its interaction with a histidine protein kinase (2001), J. Biol. Chem., 276, 15592-15597.
[Bryant 1989] Bryant, F.O.; Adams, M.W.W. Characterization of hydrogenase from the hyperthermophilic archaebacterium, Pyrococcus furiosus (1989), J. Biol. Chem., 264, 5070-5079.
[Burgdorf 2002] Burgdorf, T.; De Lacey, A.L.; Friedrich, B. Functional analysis by site-directed mutagenesis of the NAD+-reducing hydrogenase from Ralstonia eutropha (2002), J. Bacteriol., 184, 6280-6288.
[Czechowski 1984] Czechowski, M.H.; He, S.H.; Nacro, M.; DerVartanian, D.V.; Peck, H.D., Jr.; LeGall, J. A cytoplasmic nickel-iron hydrogenase with high specific activity from Desulfovibrio multispirans sp. n., a new species of sulfate reducing bacterium (1984), Biochem. Biophys. Res. Commun., 125, 1025-1032.
[Fauque 1992] Fauque, G.; Czechowski, M.; Berlier, Y.M.; Lespinat, P.A.; LeGall, J.; Moura, J.J.G. Partial purification and characterization of the first hydrogenase isolated from a thermophilic sulfate-reducing bacterium (1992), Biochem. Biophys. Res. Commun., 184, 1256-1260.
[Fernandez 1986] Fernandez, V.M.; Rao, K.K.; Fernandez, M.A.; Cammack, R. Activation and deactivation of the membrane-bound hydrogenase from Desulfovibrio desulfuricans, Norway strain (1986), Biochimie, 68, 43-48.
[Foerster 2003] Foerster, S.; Stein, M.; Brecht, M.; Ogata, H.; Higuchi, Y.; Lubitz, W. Single crystal EPR studies of the reduced active site of [NiFe] hydrogenase from Desulfovibrio vulgaris Miyazaki F (2003), J. Am. Chem. Soc., 125, 83-93.
[Fontecilla-Camps 1997] Fontecilla-Camps, J.C.; Frey, M.; Garcin, E.; Hatchikian, C.; Montet, Y.; Piras, C.; Vernede, X.; Volbeda, A. Hydrogenase: a hydrogen-metabolizing enzyme. What do the crystal structures tell us about its mode of action? (1997), Biochimie, 79, 661-666.
[Hatchikian 1995] Hatchikian, E.C.; Forget, N.; Bernadac, A.; Alazard, D.; Ollivier, B. Involvement of a single periplasmic hydrogenase for both hydrogen uptake and production in some Desulfovibrio species (1995), Res. Microbiol., 146, 129-141.
[Ishii 2000] Ishii, M.; Takishita, S.; Iwasaki, T.; Peerapornpisal, Y.; Yoshino, J.I.; Kodama, T.; Igarashi, Y. Purification and characterization of membrane-bound hydrogenase from Hydrogenobacter thermophilus strain TK-6, an obligately autotrophic, thermophilic, hydrogen-oxidizing bacterium (2000), Biosci. Biotechnol. Biochem., 64, 492-502.
[Ma 2000] Ma, K.; Weiss, R.; Adams, M.W.W. Characterization of hydrogenase II from the hyperthermophilic archaeon Pyrococcus furiosus and assessment of its role in sulfur reduction (2000), J. Bacteriol., 182, 1864-1871.
[Hatchikian 1992] Hatchikian, E.C.; Forget, N.; Fernandez, V.M.; Williams, R.; Cammack, R. Further characterization of the [iron]-hydrogenase from Desulfovibrio desulfuricans ATCC 7757 (1992), Eur. J. Biochem., 209, 357-365.
[Meuer 1999] Meuer, J.; Bartoschek, S.; Koch, J.; Kunkel, A.; Hedderich, R. Purification and catalytic properties of Ech hydrogenase from Methanosarcina barkeri (1999), Eur. J. Biochem., 265, 325-335.
[Nicolet 2000] Nicolet, Y.; Lemon, B.J.; Fontecilla-Camps, J.C.; Peters, J.W. A novel FeS cluster in Fe-only hydrogenases (2000), Trends Biochem. Sci., 25, 138-143.
[Ogata 2002] Ogata, H.; Mizoguchi, Y.; Mizuno, N.; Miki, K.; Adachi, S.I.; Yasuoka, N.; Yagi, T.; Yamauchi, O.; Hirota, S.; Higuchi, Y. Structural studies of the carbon monoxide complex of [NiFe]hydrogenase from Desulfovibrio vulgaris Miyazaki F: Suggestion for the initial activation site for dihydrogen (2002), J. Am. Chem. Soc., 124, 11628-11635.
[Seefeldt 1989] Seefeldt, L.C.; Arp, D.J. Oxygen effects on the nickel- and iron-containing hydrogenase from Azotobacter vinelandii (1989), Biochemistry, 28, 1588-1596.
[Serebryakova 1996] Serebryakova, L.T.; Medina, M.; Zorin, N.A.; Gogotov, I.N.; Cammack, R. Reversible hydrogenase of Anabaena variabilis ATCC 29413. Catalytic properties and characterization of redox centers (1996), FEBS Lett., 383, 79-82.
[Sawers 1986] Sawers, R.G.; Boxer, D.H. Purification and properties of membrane-bound hydrogenase isoenzyme 1 from anaerobically grown Escherichia coli K12 (1986), Eur. J. Biochem., 156, 265-275.
[Santiago 1997] Santiago, B.; Meyer, O. Purification and molecular characterization of the H2 uptake membrane-bound NiFe-hydrogenase from the carboxidotrophic bacterium Oligotropha carboxidovorans (1997), J. Bacteriol., 179, 6053-6060.
[Nijenhuis 2005] Nijenhuis, I.; Zinder, S.H. Characterization of hydrogenase and reductive dehalogenase activities of Dehalococcoides ethenogenes strain 195 (2005), Appl. Environ. Microbiol., 71, 1664-1667.
[Chardin 2003] Chardin, B.; Giudici-Orticoni, M.T.; De Luca, G.; Guigliarelli, B.; Bruschi, M. Hydrogenases in sulfate-reducing bacteria function as chromate reductase (2003), Appl. Microbiol. Biotechnol., 63, 315-321.
[Rodrigues 2003] Rodrigues, R.; Valente, F.M.A.; Pereira, I.A.C.; Oliveira, S.; Rodrigues-Pousada, C. A novel membrane-bound Ech [NiFe] hydrogenase in Desulfovibrio gigas (2003), Biochem. Biophys. Res. Commun., 306, 366-375.
[Mishra 2004] Mishra, J.; Khurana, S.; Kumar, N.; Ghosh, A.K.; Das, D. Molecular cloning, characterization, and overexpression of a novel [Fe]-hydrogenase isolated from a high rate of hydrogen producing Enterobacter cloacae IIT-BT 08 (2004), Biochem. Biophys. Res. Commun., 324, 679-685.
[George 2004] George, S.J.; Kurkin, S.; Thorneley, R.N.; Albracht, S.P. Reactions of H2, CO, and O2 with active [NiFe]-hydrogenase from Allochromatium vinosum. A stopped-flow infrared study (2004), Biochemistry, 43, 6808-6819.
[Zadvorny 2004] Zadvorny, O.A.; Zorin, N.A.; Gogotov, I.N.; Gorlenko, V.M. Properties of stable hydrogenase from the purple sulfur bacterium Lamprobacter modestohalophilus (2004), Biochemistry, 69, 164-169.
[Jones 2003] Jones, A.K.; Lamle, S.E.; Pershad, H.R.; Vincent, K.A.; Albracht, S.P.; Armstrong, F.A. Enzyme electrokinetics: electrochemical studies of the anaerobic interconversions between active and inactive states of Allochromatium vinosum [NiFe]-hydrogenase (2003), J. Am. Chem. Soc., 125, 8505-8514.
[Lamle 2005] Lamle, S.E.; Albracht, S.P.; Armstrong, F.A. The mechanism of activation of a [NiFe]-hydrogenase by electrons, hydrogen, and carbon monoxide (2005), J. Am. Chem. Soc., 127, 6595-6604.
[Coppi 2004] Coppi, M.V.; O'Neil, R.A.; Lovley, D.R. Identification of an uptake hydrogenase required for hydrogen-dependent reduction of Fe(III) and other electron acceptors by Geobacter sulfurreducens (2004), J. Bacteriol., 186, 3022-3028.
[Dementin 2004] Dementin, S.; Burlat, B.; De Lacey, A.L.; Pardo, A.; Adryanczyk-Perrier, G.; Guigliarelli, B.; Fernandez, V.M.; Rousset, M. A Glutamate is the essential proton transfer gate during the catalytic cycle of the [NiFe] hydrogenase (2004), J. Biol. Chem., 279, 10508-10513.
[Gross 2004] Gross, R.; Pisa, R.; Sanger, M.; Lancaster, C.R.; Simon, J. Characterization of the menaquinone reduction site in the diheme cytochrome b membrane anchor of Wolinella succinogenes NiFe-hydrogenase (2004), J. Biol. Chem., 279, 274-281.
[DeLacey 2003] DeLacey, A.L.; Fernandez, V.M.; Rousset, M.; Cavazza, C.; Hatchikian, E.C. Spectroscopic and kinetic characterization of active site mutants of Desulfovibrio fructosovoransNi-Fe hydrogenase (2003), J. Biol. Inorg. Chem., 8, 129-134.
[Pan 2003] Pan, G.; Menon, A.L.; Adams, M.W. Characterization of a [2Fe-2S] protein encoded in the iron-hydrogenase operon of Thermotoga maritima (2003), J. Biol. Inorg. Chem., 8, 469-474.
[Laska 2003] Laska, S.; Lottspeich, F.; Kletzin, A. Membrane-bound hydrogenase and sulfur reductase of the hyperthermophilic and acidophilic archaeon Acidianus ambivalens (2003), Microbiology, 149, 2357-2371.
[Oliveira 2004] Oliveira, P.; Leitao, E.; Tamagnini, P.; Moradas-Ferreira, P.; Oxelfelt, F. Characterization and transcriptional analysis of hupSLW in Gloeothece sp. ATCC 27152: an uptake hydrogenase from a unicellular cyanobacterium (2004), Microbiology, 150, 3647-3655.
[Baginsky 2005] Baginsky, C.; Brito, B.; Imperial, J.; Ruiz-Argueeso, T.; Palacios, J.M. Symbiotic hydrogenase activity in Bradyrhizobium sp. (Vigna) increases nitrogen content in Vigna unguiculata plants (2005), Appl. Environ. Microbiol., 71, 7536-7538.
[Ureta 2005] Ureta, A.C.; Imperial, J.; Ruiz-Argueeso, T.; Palacios, J.M. Rhizobium leguminosarum biovar viciae symbiotic hydrogenase activity and processing are limited by the level of nickel in agricultural soils (2005), Appl. Environ. Microbiol., 71, 7603-7606.
[Posewitz 2005] Posewitz, M.C.; King, P.W.; Smolinski, S.L.; Smith, R.D.; Ginley, A.R.; Ghirardi, M.L.; Seibert, M. Identification of genes required for hydrogenase activity in Chlamydomonas reinhardtii (2005), Biochem. Soc. Trans., 33, 102-104.
[Leul 2005] Leul, M.; Mattsson, U.; Sellstedt, A. Molecular characterization of uptake hydrogenase in Frankia (2005), Biochem. Soc. Trans., 33, 64-66.
[Osz 2005] Osz, J.; Bagyinka, C. An autocatalytic step in the reaction cycle of hydrogenase from Thiocapsa roseopersicina can explain the special characteristics of the enzyme reaction (2005), Biophys. J., 89, 1984-1989.
[Ren 2005] Ren, Y.; Xing, X.H.; Zhang, C.; Gou, Z. A simplified method for assay of hydrogenase activities of H2 evolution and uptake in Enterobacter aerogenes (2005), Biotechnol. Lett., 27, 1029-1033.
[Winter 2005] Winter, G.; Buhrke, T.; Lenz, O.; Jones, A.K.; Forgber, M.; Friedrich, B. A model system for [NiFe] hydrogenase maturation studies: Purification of an active site-containing hydrogenase large subunit without small subunit (2005), FEBS Lett., 579, 4292-4296.
[Parkin 2006] Parkin, A.; Cavazza, C.; Fontecilla-Camps, J.C.; Armstrong, F.A. Electrochemical investigations of the interconversions between catalytic and inhibited states of the [FeFe]-hydrogenase from Desulfovibrio desulfuricans (2006), J. Am. Chem. Soc., 128, 16808-16815.
[Buhrke 2005] Buhrke, T.; Lenz, O.; Krauss, N.; Friedrich, B. Oxygen tolerance of the H2-sensing [NiFe] hydrogenase from Ralstonia eutropha H16 is based on limited access of oxygen to the active site (2005), J. Biol. Chem., 280, 23791-23796.
[Roseboom 2006] Roseboom, W.; de Lacey, A.L.; Fernandez, V.M.; Hatchikian, E.C.; Albracht, S.P. The active site of the [FeFe]-hydrogenase from Desulfovibrio desulfuricans. II. Redox properties, light sensitivity and CO-ligand exchange as observed by infrared spectroscopy (2006), J. Biol. Inorg. Chem., 11, 102-118.
[Schroeder 2007] Schroeder, O.; Bleijlevens, B.; de Jongh, T.E.; Chen, Z.; Li, T.; Fischer, J.; Foerster, J.; Friedrich, C.G.; Bagley, K.A.; Albracht, S.P.; Lubitz, W. Characterization of a cyanobacterial-like uptake [NiFe] hydrogenase: EPR and FTIR spectroscopic studies of the enzyme from Acidithiobacillus ferrooxidans (2007), J. Biol. Inorg. Chem., 12, 212-233.
[Long 2007] Long, M.; Liu, J.; Chen, Z.; Bleijlevens, B.; Roseboom, W.; Albracht, S.P. Characterization of a HoxEFUYH type of [NiFe] hydrogenase from Allochromatium vinosum and some EPR and IR properties of the hydrogenase module (2007), J. Biol. Inorg. Chem., 12, 62-78.
[Kutty 2006] Kutty, R.; Bennett, G.N. Studies on inhibition of transformation of 2,4,6-trinitrotoluene catalyzed by Fe-only hydrogenase from Clostridium acetobutylicum (2006), J. Ind. Microbiol. Biotechnol., 33, 368-376.
[Agrawal 2006] Agrawal, A.G.; van Gastel, M.; Gaertner, W.; Lubitz, W. Hydrogen bonding affects the [NiFe] active site of Desulfovibrio vulgaris Miyazaki F hydrogenase: a hyperfine sublevel correlation spectroscopy and density functional theory study (2006), J. Phys. Chem. B, 110, 8142-8150.
[Ogata 2005] Ogata, H.; Hirota, S.; Nakahara, A.; Komori, H.; Shibata, N.; Kato, T.; Kano, K.; Higuchi, Y. Activation process of [NiFe] hydrogenase elucidated by high-resolution X-Ray analyses: conversion of the ready to the unready state (2005), Structure, 13, 1635-1642.
[Ghirardi 2007] Ghirardi, M.L.; Posewitz, M.C.; Maness, P.; Dubini, A.; Yu, J.; Seibert, M. Hydrogenases and hydrogen photoproduction in oxygenic photosynthetic organisms (2007), Annu. Rev. Plant Biol., 58, 71-91.
[Maeda 2007] Maeda, T.; Sanchez-Torres, V.; Wood, T.K. Escherichia coli hydrogenase 3 is a reversible enzyme possessing hydrogen uptake and synthesis activities (2007), Appl. Microbiol. Biotechnol., 76, 1035-1042.
[Maeda 2008] Maeda, T.; Sanchez-Torres, V.; Wood, T.K. Protein engineering of hydrogenase 3 to enhance hydrogen production (2008), Appl. Microbiol. Biotechnol., 79, 77-86.
[Hong 2008] Hong, Y.G.; Guo, J.; Sun, G.P. Identification of an uptake hydrogenase for hydrogen-dependent dissimilatory azoreduction by Shewanella decolorationis S12 (2008), Appl. Microbiol. Biotechnol., 80, 517-524.
[Tsygankov 2007] Tsygankov, A.A.; Minakov, E.A.; Zorin, N.A.; Gosteva, K.S.; Voronin, O.G.; Karyakin, A.A. Measuring the pH dependence of hydrogenase activities (2007), Biochemistry, 72, 968-973.
[Forzi 2007] Forzi, L.; Hellwig, P.; Thauer, R.K.; Sawers, R.G. The CO and CN(-) ligands to the active site Fe in [NiFe]-hydrogenase of Escherichia coli have different metabolic origins (2007), FEBS Lett., 581, 3317-3321.
[Lenz 2007] Lenz, O.; Zebger, I.; Hamann, J.; Hildebrandt, P.; Friedrich, B. Carbamoylphosphate serves as the source of CN(-), but not of the intrinsic CO in the active site of the regulatory [NiFe]-hydrogenase from Ralstonia eutropha (2007), FEBS Lett., 581, 3322-3326.
[Hambourger 2008] Hambourger, M.; Gervaldo, M.; Svedruzic, D.; King, P.W.; Gust, D.; Ghirardi, M.; Moore, A.L.; Moore, T.A. [FeFe]-hydrogenase-catalyzed H2 production in a photoelectrochemical biofuel cell (2008), J. Am. Chem. Soc., 130, 2015-2022.
[Vogt 2008] Vogt, S.; Lyon, E.J.; Shima, S.; Thauer, R.K. The exchange activities of [Fe] hydrogenase (iron-sulfur-cluster-free hydrogenase) from methanogenic archaea in comparison with the exchange activities of [FeFe] and [NiFe] hydrogenases (2008), J. Biol. Inorg. Chem., 13, 97-106.
[Bhosale 2007] Bhosale, S.H.; Pant, A.; Khan, M.I. Purification and characterization of putative alkaline [Ni-Fe] hydrogenase from unicellular marine green alga, Tetraselmis kochinensis NCIM 1605 (2007), Microbiol. Res., 164, 131-137.
[Shima 2008] Shima, S.; Pilak, O.; Vogt, S.; Schick, M.; Stagni, M.S.; Meyer-Klaucke, W.; Warkentin, E.; Thauer, R.K.; Ermler, U. The crystal structure of [Fe]-hydrogenase reveals the geometry of the active site (2008), Science, 321, 572-575.
[Dias 2008] Dias, A.V.; Mulvihill, C.M.; Leach, M.R.; Pickering, I.J.; George, G.N.; Zamble, D.B. Structural and biological analysis of the metal sites of Escherichia coli hydrogenase accessory protein HypB (2008), Biochemistry, 47, 11981-11991.
[Lill 2009] Lill, S.O.; Siegbahn, P.E. An autocatalytic mechanism for NiFe-hydrogenase: reduction to Ni(I) followed by oxidative addition (2009), Biochemistry, 48, 1056-1066.
[Stripp 2009] Stripp, S.; Sanganas, O.; Happe, T.; Haumann, M. The structure of the active site H-cluster of [FeFe] hydrogenase from the green alga Chlamydomonas reinhardtii studied by X-ray absorption spectroscopy (2009), Biochemistry, 48, 5042-5049.
[Mulder 2009] Mulder, D.W.; Ortillo, D.O.; Gardenghi, D.J.; Naumov, A.V.; Ruebush, S.S.; Szilagyi, R.K.; Huynh, B.; Broderick, J.B.; Peters, J.W. Activation of HydA(DeltaEFG) requires a preformed [4Fe-4S] cluster (2009), Biochemistry, 48, 6240-6248.
[Bodo 2009] Bodo, G.; Branca, R.M.; Toth, A.; Horvath, D.; Bagyinka, C. Concentration-dependent front velocity of the autocatalytic hydrogenase reaction (2009), Biophys. J., 96, 4976-4983.
[Mansure 2008] Mansure, J.J.; Hallenbeck, P.C. Desulfovibrio vulgaris Hildenborough HydE and HydG interact with the HydA subunit of the [FeFe] hydrogenase (2008), Biotechnol. Lett., 30, 1765-1769.
[Windhager 2008] Windhager, J.; Seidel, R.A.; Apfel, U.P.; Goerls, H.; Linti, G.; Weigand, W. Oxidation of diiron and triiron sulfurdithiolato complexes: mimics for the active site of [FeFe]-hydrogenase (2008), Chem. Biodivers., 5, 2023-2041.
[Wright 2009] Wright, J.A.; Pickett, C.J. Protonation of a subsite analogue of [FeFe]-hydrogenase: mechanism of a deceptively simple reaction revealed by time-resolved IR spectroscopy (2009), Chem. Commun. (Camb. ), 38, 5719-5721.
[Wang 2008] Wang, N.; Wang, M.; Zhang, T.; Li, P.; Liu, J.; Sun, L. A proton-hydride diiron complex with a base-containing diphosphine ligand relevant to the [FeFe]-hydrogenase active site (2008), Chem. Commun. (Camb. ), 44, 5800-5802.
[Ichikawa 2009] Ichikawa, K.; Matsumoto, T.; Ogo, S. Critical aspects of [NiFe]hydrogenase ligand composition (2009), Dalton Trans., 22, 4304-4309.
[Green 2009] Green, K.N.; Hess, J.L.; Thomas, C.M.; Darensbourg, M.Y. Resin-bound models of the [FeFe]-hydrogenase enzyme active site and studies of their reactivity (2009), Dalton Trans., 22, 4344-4350.
[Pilet 2009] Pilet, E.; Nicolet, Y.; Mathevon, C.; Douki, T.; Fontecilla-Camps, J.C.; Fontecave, M. The role of the maturase HydG in [FeFe]-hydrogenase active site synthesis and assembly (2009), FEBS Lett., 583, 506-511.
[Hiromoto 2009] Hiromoto, T.; Ataka, K.; Pilak, O.; Vogt, S.; Stagni, M.S.; Meyer-Klaucke, W.; Warkentin, E.; Thauer, R.K.; Shima, S.; Ermler, U. The crystal structure of C176A mutated [Fe]-hydrogenase suggests an acyl-iron ligation in the active site iron complex (2009), FEBS Lett., 583, 585-590.
[Yoon 2009] Yoon, K.S.; Sakai, Y.; Tsukada, N.; Fujisawa, K.; Nishihara, H. Purification and biochemical characterization of a membrane-bound [NiFe]-hydrogenase from a hydrogen-oxidizing, lithotrophic bacterium, Hydrogenophaga sp. AH-24 (2009), FEMS Microbiol. Lett., 290, 114-120.
[Barton 2008] Barton, B.E.; Rauchfuss, T.B. Terminal hydride in [FeFe]-hydrogenase model has lower potential for H2 production than the isomeric bridging hydride (2008), Inorg. Chem., 47, 2261-2263.
[Tye 2008] Tye, J.W.; Darensbourg, M.Y.; Hall, M.B. Refining the active site structure of iron-iron hydrogenase using computational infrared spectroscopy (2008), Inorg. Chem., 47, 2380-2388.
[Justice 2008] Justice, A.K.; De Gioia, L.; Nilges, M.J.; Rauchfuss, T.B.; Wilson, S.R.; Zampella, G. Redox and structural properties of mixed-valence models for the active site of the [FeFe]-hydrogenase: progress and challenges (2008), Inorg. Chem., 47, 7405-7414.
[Stiebritz 2009] Stiebritz, M.T.; Reiher, M. Theoretical study of dioxygen induced inhibition of [FeFe]-hydrogenase (2009), Inorg. Chem., 48, 7127-7140.
[Chiang 2009] Chiang, M.H.; Liu, Y.C.; Yang, S.T.; Lee, G.H. Biomimetic model featuring the NH proton and bridging hydride related to a proposed intermediate in enzymatic H(2) production by Fe-only hydrogenase (2009), Inorg. Chem., 48, 7604-7612.
[Olsen 2008] Olsen, M.T.; Bruschi, M.; De Gioia, L.; Rauchfuss, T.B.; Wilson, S.R. Nitrosyl derivatives of diiron(I) dithiolates mimic the structure and Lewis acidity of the [FeFe]-hydrogenase active site (2008), J. Am. Chem. Soc., 130, 12021-12030.
[Parkin 2008] Parkin, A.; Goldet, G.; Cavazza, C.; Fontecilla-Camps, J.C.; Armstrong, F.A. The difference a Se makes? Oxygen-tolerant hydrogen production by the [NiFeSe]-hydrogenase from Desulfomicrobium baculatum (2008), J. Am. Chem. Soc., 130, 13410-13416.
[Shaw 2009] Shaw, A.J.; Hogsett, D.A.; Lynd, L.R. Identification of the [FeFe]-hydrogenase responsible for hydrogen generation in Thermoanaerobacterium saccharolyticum and demonstration of increased ethanol yield via hydrogenase knockout (2009), J. Bacteriol., 191, 6457-6464.
[Saggu 2009] Saggu, M.; Zebger, I.; Ludwig, M.; Lenz, O.; Friedrich, B.; Hildebrandt, P.; Lendzian, F. Spectroscopic insights into the oxygen-tolerant membrane-associated [NiFe] hydrogenase of Ralstonia eutropha H16 (2009), J. Biol. Chem., 284, 16264-16276.
[Ludwig 2009] Ludwig, M.; Schubert, T.; Zebger, I.; Wisitruangsakul, N.; Saggu, M.; Strack, A.; Lenz, O.; Hildebrandt, P.; Friedrich, B. Concerted action of two novel auxiliary proteins in assembly of the active site in a membrane-bound [NiFe] hydrogenase (2009), J. Biol. Chem., 284, 2159-2168.
[Nishimura 2009] Nishimura, H.; Sako, Y. Purification and characterization of the oxygen-thermostable hydrogenase from the aerobic hyperthermophilic archaeon Aeropyrum camini (2009), J. Biosci. Bioeng., 108, 299-303.
[Kuchenreuther 2009] Kuchenreuther, J.M.; Stapleton, J.A.; Swartz, J.R. Tyrosine, cysteine, and S-adenosyl methionine stimulate in vitro [FeFe] hydrogenase activation (2009), PLoS ONE, 4, e7565.
[Zbell 2009] Zbell, A.; Maier, R. Role of the Hya hydrogenase in recycling of anaerobically produced H2 in Salmonella enterica serovar Typhimurium (2009), Appl. Environ. Microbiol., 75, 1456-1459.
[Vargas 2011] Vargas, W.A.; Weyman, P.D.; Tong, Y.; Smith, H.O.; Xu, Q. A [NiFe]-hydrogenase from Alteromonas macleodii with unusual stability in the presence of oxygen and high temperature (2011), Appl. Environ. Microbiol., 77, 1990-1998.
[Nishimura 2010] Nishimura, H.; Kitano, Y.; Inoue, T.; Nomura, K.; Sako, Y. Purification and characterization of membrane-associated hydrogenase from the deep-sea epsilonproteobacterium Hydrogenimonas thermophila (2010), Biosci. Biotechnol. Biochem., 74, 1624-1630.
[Constant 2010] Constant, P.; Chowdhury, S.P.; Pratscher, J.; Conrad, R. Streptomycetes contributing to atmospheric molecular hydrogen soil uptake are widespread and encode a putative high-affinity [NiFe]-hydrogenase (2010), Environ. Microbiol., 12, 821-829.
[Seabra 2009] Seabra, R.; Santos, A.; Pereira, S.; Moradas-Ferreira, P.; Tamagnini, P. Immunolocalization of the uptake hydrogenase in the marine cyanobacterium Lyngbya majuscula CCAP 1446/4 and two Nostoc strains (2009), FEMS Microbiol. Lett., 292, 57-62.
[Ciccolella 2010] Ciccolella, C.O.; Raynard, N.A.; Mei, J.H.; Church, D.C.; Ludwig, R.A. Symbiotic legume nodules employ both rhizobial exo- and endo-hydrogenases to recycle hydrogen produced by nitrogen fixation (2010), PLoS ONE, 5, e12094.
[Barz 2010] Barz, M.; Beimgraben, C.; Staller, T.; Germer, F.; Opitz, F.; Marquardt, C.; Schwarz, C.; Gutekunst, K.; Vanselow, K.H.; Schmitz, R.; LaRoche, J.; Schulz, R.; Appel, J. Distribution analysis of hydrogenases in surface waters of marine and freshwater environments (2010), PLoS ONE, 5, e13846.
[Cracknell 2009] Cracknell, J.A.; Wait, A.F.; Lenz, O.; Friedrich, B.; Armstrong, F.A. A kinetic and thermodynamic understanding of O2 tolerance in [NiFe]-hydrogenases (2009), Proc. Natl. Acad. Sci. USA, 106, 20681-20686.
[Camsund 2011] Camsund, D.; Devine, E.; Holmqvist, M.; Yohanoun, P.; Lindblad, P.; Stensjoe, K. A HupS-GFP fusion protein demonstrates a heterocyst-specific localization of the uptake hydrogenase in Nostoc punctiforme (2011), FEMS Microbiol. Lett., 316, 152-159.
[Abou Hamdan 2012] Abou Hamdan, A.; Dementin, S.; Liebgott, P.P.; Gutierrez-Sanz, O.; Richaud, P.; De Lacey, A.L.; Rousset, M.; Bertrand, P.; Cournac, L.; Leger, C. Understanding and tuning the catalytic bias of hydrogenase (2012), J. Am. Chem. Soc., 134, 8368-8371.
[Tremblay 2012] Tremblay, P.L.; Lovley, D.R. Role of the NiFe hydrogenase Hya in oxidative stress defense in Geobacter sulfurreducens (2012), J. Bacteriol., 194, 2248-2253.
[Finkelmann 2013] Finkelmann, A.R.; Stiebritz, M.T.; Reiher, M. Kinetic modeling of hydrogen conversion at [Fe] hydrogenase active-site models (2013), J. Phys. Chem. B, 117, 4806-4817.
[Fritsch 2011] Fritsch, J.; Scheerer, P.; Frielingsdorf, S.; Kroschinsky, S.; Friedrich, B.; Lenz, O.; Spahn, C. The crystal structure of an oxygen-tolerant hydrogenase uncovers a novel iron-sulphur centre (2011), Nature, 479, 249-253.
[Rippers 2011] Rippers, Y.; Utesch, T.; Hildebrandt, P.; Zebger, I.; Mroginski, M.A. Insights into the structure of the active site of the O2-tolerant membrane bound [NiFe] hydrogenase of R. eutropha H16 by molecular modelling (2011), Phys. Chem. Chem. Phys., 13, 16146-16149.
[Hei 1994] Hei, D.J.; Clark, D.S. Pressure stabilization of proteins from extreme thermophiles (1994), Appl. Environ. Microbiol., 60, 932-939.
[Flanagan 2016] Flanagan, L.A.; Wright, J.J.; Roessler, M.M.; Moir, J.W.; Parkin, A. Re-engineering a NiFe hydrogenase to increase the H2 production bias while maintaining native levels of O2 tolerance (2016), Chem. Commun. (Camb.), 52, 9133-9136 .
[Filippi 2015] Filippi, G.; Arrigoni, F.; Bertini, L.; De Gioia, L.; Zampella, G. DFT dissection of the reduction step in H2 catalytic production by [FeFe]-hydrogenase-inspired models can the bridging hydride become more reactive than the terminal isomer? (2015), Inorg. Chem., 54, 9529-9542 .
[Pinske 2015] Pinske, C.; Jaroschinsky, M.; Linek, S.; Kelly, C.L.; Sargent, F.; Sawers, R.G. Physiology and bioenergetics of [NiFe]-hydrogenase 2-catalyzed H2-consuming and H2-producing reactions in Escherichia coli (2015), J. Bacteriol., 197, 296-306 .
[Chandrayan 2015] Chandrayan, S.K.; Wu, C.H.; McTernan, P.M.; Adams, M.W. High yield purification of a tagged cytoplasmic [NiFe]-hydrogenase and a catalytically-active nickel-free intermediate form (2015), Protein Expr. Purif., 107, 90-94 .
[Yang 2021] Yang, C.; Li, Z.; Zhao, D.; Chen, J.; Zhu, X.; Zhang, X.; Bi, C. Engineering an efficient H2 utilizing Escherichia coli platform by modulation of endogenous hydrogenases (2021), Biochem. Eng. J., 166, 107851 .
[Loeffler 2019] Loeffler, M.; Kuemmel, S.; Vogt, C.; Richnow, H.H. H2 kinetic isotope fractionation superimposed by equilibrium isotope fractionation during hydrogenase activity of D. vulgaris strain Miyazaki (2019), Front. Microbiol., 10, 1545 .
[Mirzoyan 2018] Mirzoyan, S.; Trchounian, A.; Trchounian, K. Role of hydrogenases 3 and 4 in Escherichia coli growth and H2 producing hydrogenase activity during anaerobic utilization of lactose (2018), Int. J. Hydrogen Energy, 43, 18151-18159 .
[Eckert 2019] Eckert, C.A.; Freed, E.; Wawrousek, K.; Smolinski, S.; Yu, J.; Maness, P.C. Inactivation of the uptake hydrogenase in the purple non-sulfur photosynthetic bacterium Rubrivivax gelatinosus CBS enables a biological water-gas shift platform for H2 production (2019), J. Ind. Microbiol. Biotechnol., 46, 993-1002 .